Pathway figure: GSK3B and the control of infectious bacterial diseases
Paper: GSK3β and the control of infectious bacterial diseases. Huizhi H. Wang, et al. Trends Microbiol. ;22(4):208-217. PMC4003878, F2
Candidate Homo sapiens genes, from OCR of the figure and alias matching: JAK3, GSK3B, CTNNB1, TNF
Candidate Mus musculus genes, from OCR of the figure and alias matching: Jak3, Gsk3b, Ctnnb1, Tnf

Caption: Microbial pathogens and their components initiate the innate immune response through activation of multiple signaling pathways, most importantly the TLR-NF-κB axis, driving the production of multiple pro-inflammatory cytokines. Unphosphorylated GSK3β is an essential and controlling mediator of this inflammatory response to bacteria. Likely in order to prevent an overly robust response to infection, several endogenous mechanisms serve to dampen bacterial-driven inflammation. The cholinergic anti-inflammatory pathway, triggered upon α7nAChR engagement by endogenous (acetylcholine) and exogenous (e.g., nicotine) agonists, is a classic example. α7nAChR-mediated activation of PI3K leads to phospho-inactivation of GSK3β at Ser9 (through Akt and PIP3) resulting in increased activity of CREB, displacement of NF-κB p65 from the co-activator of transcription, CBP, and lowered transcriptional activity of NF-κB p65-driven pro-inflammatory genes. Increased chromosomal access to CREB also promotes production of anti-inflammatory IL-10. Inhibitors of TLR pathway molecules (JAK3; PI3K; Akt) that normally drive GSK3β Ser9 phosphorylation (white lines) exacerbate bacterial-driven inflammation, while promoters of GSK3β Ser9 phosphorylation (α7nAChR pathway) or pharmaceutical GSK3β inhibitors (e.g., SB216763) suppress pro-inflammatory mediators while promoting anti-inflammatory IL-10 in response to infection (red lines). Perhaps independently, activation of the canonical Wnt (Wnt/β-catenin) pathway also leads to phospho-inactivation of GSK3β and the stabilization of β-catenin which suppresses inflammation by interference with NF-κB. There is much current emphasis on the development of pharmacological inhibitors of GSK3β that alter the magnitude of the inflammatory response through differentially regulating pro- and anti- inflammatory cytokines. Therefore, it is possible that we will eventually be able to up- or down-regulate the intensity of the innate response to bacterial infection depending on the clinical necessity.
